Organism: Herpetosiphon aurantiacus ATCC 23779
Source: RegPrecise 3
Regulator type: Transcription factor
Regulation mode: repressor
Size: 4 genes in 1 operons
Method: comparative genomics reconstruction; positions are relative to the first gene's start codon

Regulated operons:
Operon mntA-mntB-mntC-mntD
  Site: CTTTTAGGTATGCCTAAATA at -51 (score 5.8)
  mntA (Haur_4030): Manganese ABC transporter, periplasmic-binding protein
  mntB (Haur_4029): Manganese ABC transporter, ATP-binding protein
  mntC (Haur_4028): Manganese ABC transporter, inner membrane permease protein
  mntD (Haur_4027): Manganese ABC transporter, inner membrane permease protein

Regulon: MntR regulon
Biological process: Manganese homeostasis
Effector: Manganese ion, (Mn2+)
Regulator family: DtxR
Regulator locus tag: Haur_4031
Regulog: MntR - Chloroflexia
